DIAPH1: pathway-derived functional interactions
Reactome functional interaction network. Organism: Homo sapiens.

- DIAPH1 acts on [activation, shared input] MRTFA.
- DIAPH1 acts on [activation] ACTA1, MAL.
- DIAPH1 is acted on by [activation, same complex, same reaction, shared input] RHOA.
- DIAPH1 is acted on by [activation] ABI1, CYFIP2, IQGAP1, NCKAP1.
- DIAPH1 is functionally linked, without direction, to [same complex, shared input] ACTB, ACTG1, BTC, EGF, EGFR, ERBB2, ERBB3, ERBB4, EREG, EVL, HBEGF, MEMO1, NRG1, NRG2, NRG4, PFN1, RHOB, RHOC, RHOD, RHOF.
- DIAPH1 is functionally linked, without direction, to [same reaction] CFL1.